reductase VcaE
KEGG ortholog K18836
Symbol: vcaE

Reactions catalysed
dTDP-L-4-oxovancosamine <=> dTDP-L-vancosamine (R06630)

Pathways
Biosynthesis of vancomycin group antibiotics (map01055)
Metabolic pathways (map01100)
Biosynthesis of secondary metabolites (map01110)
Biosynthesis of nucleotide sugars (map01250)

References
Xu L et al. Complete genome sequence and comparative genomic analyses of the vancomycin-producing Amycolatopsis orientalis. BMC Genomics 15:363 (2014) PMID:24884615
